Curated chemical-gene interactions, Comparative Toxicogenomics Database
Organism: Mus musculus

Effects on cell and tissue processes:
- the compound results in increased host-mediated regulation of intestinal microbiota composition, in Colon (PMID 31175882)

Compound: zuotai (MeSH C000615591)
